S-adenosylmethioninamine biosynthesis in Pyrococcus furiosus (strain ATCC 43587 / DSM 3638 / JCM 8422 / Vc1)

Class: Amine and polyamine biosynthesis

Sub-pathway: S-adenosylmethioninamine from S-adenosyl-L-methionine
Step 1 of 1: S-adenosylmethionine decarboxylase proenzyme, gene speH (PF1930), UniProt Q8TZQ6, EC 4.1.1.50
  S-adenosyl-L-methionine + H(+) = S-adenosyl 3-(methylsulfanyl)propylamine + CO2 [RHEA:15981]
  Cofactors: pyruvate
  Evidence for the pathway: by sequence model
